A compound

## Properties
- Formula: C15H10O5
- Exact mass: 270.0528
- Mol weight: 270.24

## Classification
- Lipids > PK  Polyketides > PK13 Aromatic polyketides > PK1304 Anthracenes and phenanthrenes
- Phytochemical compounds > Polyketides > Anthraquinones > Anthraquinone type

The compound described above: Purpurin 1-methyl ether
KEGG compound C10397

## Cross-references
- CAS: 94099-66-8
- PubChem: 12583
- ChEBI: 8646
- KNApSAcK: C00002858
- NIKKAJI: J385.407H
